# AKAP17A (A-kinase anchoring protein 17A)

Organism: Homo sapiens
Source: CollecTRI2
Regulator class: candidate transcription cofactor
Content: signed links from curated resources and from text mining of abstracts (ExTRI2); counts in brackets are statements of an increase or a decrease

Targets with no sign in the literature, given a positive sign by the database's default rules (2):
- CD44 (CD44 molecule (IN blood group)): ExTRI2; PMID 16982639
- SRSF3 (serine and arginine rich splicing factor 3): ExTRI2; PMID 16982639
